Interleukin-15 receptor
Class: catalytic receptor
Family: IL-2 receptor family
Subunits: Interleukin-2 receptor subunit β|Interleukin-15 receptor subunit α|Interleukin-2 receptor subunit γ

Ligands:
Endogenous: IL-15 [IL15] (agonist; pIC50 11.4; human; PMID 19710453)
ALT-803 (agonist; pEC50 10.8; human; PMID 22019703)
ALT-803 (agonist; pIC50 12.3; human; PMID 19710453)